Organism: Francisella tularensis subsp. tularensis (strain FSC 198)

Sub-pathway: 5-aminolevulinate from L-glutamyl-tRNA(Glu)
Step 1 of 2: Glutamyl-tRNA reductase, gene hemA (FTF0167), UniProt Q14JR2, EC 1.2.1.70
  (S)-4-amino-5-oxopentanoate + tRNA(Glu) + NADP(+) = L-glutamyl-tRNA(Glu) + NADPH + H(+) [RHEA:12344]
  Function: Catalyzes the NADPH-dependent reduction of glutamyl-tRNA(Glu) to glutamate 1-semialdehyde (GSA).
  Evidence for the pathway: by sequence model
Step 2 of 2: Glutamate-1-semialdehyde 2,1-aminomutase, gene hemL (FTF0927), UniProt Q14HS1, EC 5.4.3.8
  (S)-4-amino-5-oxopentanoate = 5-aminolevulinate [RHEA:14265]
  Cofactors: pyridoxal 5'-phosphate
  Location: Cytoplasm
  Evidence for the pathway: by sequence model

Sub-pathway: coproporphyrinogen-III from 5-aminolevulinate
Step 2 of 4: Porphobilinogen deaminase, gene hemC (FTF0259), UniProt Q14JI3, EC 2.5.1.61
  4 porphobilinogen + H2O = hydroxymethylbilane + 4 NH4(+) [RHEA:13185]
  Cofactors: dipyrromethane
  Evidence for the pathway: by sequence model
Step 4 of 4: Uroporphyrinogen decarboxylase, gene hemE (FTF0047), UniProt Q14K23, EC 4.1.1.37
  uroporphyrinogen III + 4 H(+) = coproporphyrinogen III + 4 CO2 [RHEA:19865]
  Location: Cytoplasm
  Evidence for the pathway: by sequence model

Sub-pathway: protoporphyrinogen-IX from coproporphyrinogen-III (O2 route)
Step 1 of 1: Oxygen-dependent coproporphyrinogen-III oxidase, gene hemF (FTF1063), UniProt Q14HF0, EC 1.3.3.3
  coproporphyrinogen III + O2 + 2 H(+) = protoporphyrinogen IX + 2 CO2 + 2 H2O [RHEA:18257]
  Cofactors: a divalent metal cation
  Location: Cytoplasm
  Evidence for the pathway: by sequence model

Pathway: protoporphyrin-IX biosynthesis (porphyrin-containing compound metabolism) in Francisella tularensis subsp. tularensis (strain FSC 198).
